2,2',4,4'-tetrabromodiphenyl ether
Gammarus pulex, Comparative Toxicogenomics Database, MeSH C511295

Effects on cell and tissue processes:
- 2,2',4,4'-tetrabromodiphenyl ether results in decreased cellular response to xenobiotic stimulus (PMID 25732806)
- 2,2',4,4'-tetrabromodiphenyl ether results in increased glutathione peroxidase activity (PMID 25732806)
- 2,2',4,4'-tetrabromodiphenyl ether results in increased glutathione transferase activity (PMID 25732806)
